ICS3 (SGD:S000003613)
Organism: Saccharomyces cerevisiae S288C
Type: Gene Ontology causal activity model

Annotated activities:
- ICS3 acts in copper ion homeostasis [PMID 26127016]
- ICS3 has no recorded molecular function [GO_REF:0000015]
Other statements:
- ICS3 has no recorded location [GO_REF:0000015]